Relations of Homo sapiens MYF6 in Comparative Toxicogenomics Database, through Pathway Commons
Pathway Commons computed the links between genes from records about chemicals. Many just mean that two genes share a chemical or a treatment in the cited papers.

MYF6 has its expression controlled by NOG [PMID 27188386].
MYF6 is affected by CGP 52608 [PMID 28238834]; arsenite(3-) [PMID 23974009]; benzo[a]pyrene [PMID 27901495]; bis(2-ethylhexyl) phthalate [PMID 31163220]; dorsomorphin [PMID 27188386]; methylmercury chloride [PMID 28001369, 31706035]; valproic acid [PMID 23179753, 25979313]; vorinostat [PMID 26272509, 27188386].
MYF6 is in a complex with RORA.